Organism: Salmonella paratyphi A (strain ATCC 9150 / SARB42)

Member: 7-cyano-7-deazaguanine synthase, gene queC (SPA2267), UniProt Q5PFP1, EC 6.3.4.20
  7-carboxy-7-carbaguanine + NH4(+) + 2 ATP => 7-cyano-7-carbaguanine + 2 AMP + 2 diphosphate + 2 H(+) [RHEA:27982]
  7-carboxy-7-carbaguanine + ATP + H(+) => 7-carboxyadenylyl-7-carbaguanine + diphosphate [RHEA:85175]
  7-carboxyadenylyl-7-carbaguanine + NH4(+) => 7-amido-7-carbaguanine + AMP + 2 H(+) [RHEA:85179]
  7-amido-7-carbaguanine + ATP => 7-iminomethyladenylyl-7-carbaguanine + diphosphate [RHEA:85183]
  7-iminomethyladenylyl-7-carbaguanine => 7-cyano-7-carbaguanine + AMP + H(+) [RHEA:85187]
  Cofactors: Zn(2+)
  Evidence for the pathway: by sequence model

Pathway: 7-cyano-7-deazaguanine biosynthesis (purine metabolism) in Salmonella paratyphi A (strain ATCC 9150 / SARB42).
